# coproporphyrinogen III oxidase (coproporphyrin-forming)
EC 1.3.3.15
Class: Oxidoreductases > Acting on the CH-CH group of donors > With oxygen as acceptor
Systematic name: coproporphyrinogen-III:oxygen oxidoreductase (coproporphyrin-forming)
Also called: hemY (gene name)

[Reaction]
* coproporphyrinogen III + 3 O2 = coproporphyrin III + 3 H2O2

[Reactions in KEGG]
* Coproporphyrinogen III + 3 Oxygen <=> Coproporphyrin III + 3 Hydrogen peroxide (R04178)

[Substrates]
* coproporphyrinogen III; O2

[Products]
* coproporphyrin III; H2O2

[Pathways]
* Porphyrin metabolism (map00860)
* Metabolic pathways (map01100)
* Biosynthesis of secondary metabolites (map01110)

[Comment]
* Contains FAD. The enzyme, present in Gram-positive bacteria, participates in heme biosynthesis. It can also catalyse the reaction of EC 1.3.3.4, protoporphyrinogen oxidase, at a lower level.

[Orthologs]
* protoporphyrinogen/coproporphyrinogen III oxidase (PPOX, hemY, K00231): human PPOX; budding yeast HEM14; Arabidopsis PPOX, HEMG2

[History]
* EC 1.3.3.15 created 2016

[References]
* Hansson M and Hederstedt L. Bacillus subtilis HemY is a peripheral membrane protein essential for protoheme IX synthesis which can oxidize coproporphyrinogen III and protoporphyrinogen IX. J Bacteriol 176:5962-70 (1994) PMID:7928957
* Corrigall AV et al. Purification of and kinetic studies on a cloned protoporphyrinogen oxidase from the aerobic bacterium Bacillus subtilis. Arch Biochem Biophys 358:251-6 (1998) PMID:9784236
* Qin X et al. Structural insight into unique properties of protoporphyrinogen oxidase from Bacillus subtilis. J Struct Biol 170:76-82 (2010) PMID:19944166
* Dailey HA et al. Noncanonical coproporphyrin-dependent bacterial heme biosynthesis pathway that does not use protoporphyrin. Proc Natl Acad Sci U S A 112:2210-5 (2015) PMID:25646457
